Organism: Rattus norvegicus
Source: PhosphoSitePlus regulatory sites

Modified sites with a known effect (2):
- T40 phosphorylation: IFGPGGLtLRRGLWA | domain TM; ASC | function: activity, induced | note: channel activation | PMID 14976185
- S523 phosphorylation: VTKTLSAsHRTCYLV | function: activity, induced | note: channel activation | PMID 14976185

Protein: Asic3 (acid sensing ion channel subunit 3)
Protein type: Channel, cation; Membrane protein, integral; Membrane protein, multi-pass; Transporter; Transporter, ion channel
UniProt: O35240
